Candidate Homo sapiens genes, from OCR of the figure and alias matching: JAK2, JAK3, PI3, IL13RA2, IL13RA1

Caption: The interleukin-4 (IL-4) and interleukin-13 (IL-13) receptor complexes. IL-4 interacts with the interleukin-4 receptor alpha (IL-4Rα) chain in combination with either the gamma common (γc) chain to form the type 1 receptor or with the IL-13-binding receptor alpha 1 (IL-13Rα1) to form the type 2 receptor complex. The IL-4Rα chain signals via the JAK1/STAT6 pathway. Definitively, JAK3 associates with the γc chain and JAK2 with the IL-13Rα1. IL-13 interacts with the type II receptor complex (through IL-13Rα1) or with the α2 chain of the IL-13 receptor (IL-13Rα2). A signaling pathway for IL-13 via IL-13Rα2 has recently been identified. TNF-α induces upregulation of IL-13Rα2 expression. IL-13 then binds to the IL-13Rα2, which activates AP-1 to induce gene expression and secretion of soluble TGF-β. Illustration adapted and redrawn from previous publications (, , , , ).
Paper: Interleukin-4 Receptor Alpha: From Innate to Adaptive Immunity in Murine Models of Cutaneous Leishmaniasis. Ramona Hurdayal, et al. Front Immunol. 2017;8:1354. PMC5686050, Figure 1
Pathway figure: Interleukin-4 (IL-4) and interleukin-13 (IL-13) receptor complexes
